The possible mechanism of Sirt1/FXR activation by 18b-GA in an ANIT-induced cholestasis rat model
18β-Glycyrrhetinic acid protects against alpha-naphthylisothiocyanate-induced cholestasis through activation of the Sirt1/FXR signaling pathway. Shou-yan Wu, et al. Acta Pharmacol Sin. 2018 Dec;39(12):1865-1873. PMC6289338, F6

The possible mechanism of Sirt1/FXR activation by 18b-GA in an ANIT-induced cholestasis rat model. 18b-GA can activate Sirt1 and promote the binding of FXR and RXR, which promotes upregulation of canalicular efflux transporters and entry into the bile. On the other hand, activation of Sirt1 promotes the expression of Nrf2, leading to marked upregulation of the basolateral efflux transporters, thereby promoting bile into the blood. ARE: antioxidant response element, RXR: retinoid X receptor, FXRE: FXR-responsive element
